Pathway figure: A model for the biosynthesis and maintenance pathways of the FeIII2-Y• cofactor of the class Ia RNR in E
Paper: Choosing the Right Metal: Case Studies of Class I Ribonucleotide Reductases. Mingxia Huang, et al. J Biol Chem. 2014 Oct 10;289(41):28104-28111. PMC4192465, F2
Automatic matches of the figure's words to Homo sapiens gene names (unchecked): PNMA2, MTCO2P12, CIAPIN1, ESCO1, GLRX3, FRZB

Caption: A model for the biosynthesis and maintenance pathways of the FeIII2-Y• cofactor of the class Ia RNR in E. coli and S. cerevisiae. Cofactor assembly in only one monomer of β2 is shown for simplicity. The biosynthetic pathway requires loading of two Fe2+ and one reducing equivalent per β to carry out the four-electron reduction of O2 to H2O (); the other three electrons come from the two Fe2+ and the Tyr residue that form the FeIII2-Y•. YfaE in E. coli and Dre2 in S. cerevisiae are proposed to supply the obligatory electron by oxidation of their [2Fe-2S]1+ to [2Fe-2S]2+, which is subsequently re-reduced to [2Fe-2S]1+ by Fre and Tah18, respectively. The maintenance pathway may use the same source of reducing equivalents to convert the inactive FeIII2-Y cluster to FeII2-Y, which subsequently reforms FeIII2-Y• in the presence of O2 via the biosynthetic pathway. HU = hydroxyurea.
